Pathway: L-isoleucine biosynthesis
Organism: Blochmanniella pennsylvanica (strain BPEN)

Class: Amino-acid biosynthesis

Sub-pathway: L-isoleucine from 2-oxobutanoate
Step 2 of 4: Ketol-acid reductoisomerase (NADP(+)), gene ilvC (BPEN_609), UniProt Q491Z2, EC 1.1.1.86
  (2R)-2,3-dihydroxy-3-methylbutanoate + NADP(+) = (2S)-2-acetolactate + NADPH + H(+) [RHEA:22068]
  (2R,3R)-2,3-dihydroxy-3-methylpentanoate + NADP(+) = (S)-2-ethyl-2-hydroxy-3-oxobutanoate + NADPH + H(+) [RHEA:13493]
  Cofactors: Mg(2+)
  Evidence for the pathway: by sequence model
Step 3 of 4: Dihydroxy-acid dehydratase, gene ilvD (BPEN_611), UniProt Q491Z0, EC 4.2.1.9
  (2R)-2,3-dihydroxy-3-methylbutanoate => 3-methyl-2-oxobutanoate + H2O [RHEA:24809]
  (2R,3R)-2,3-dihydroxy-3-methylpentanoate => (S)-3-methyl-2-oxopentanoate + H2O [RHEA:27694]
  Cofactors: [2Fe-2S] cluster, Mg(2+)
  Evidence for the pathway: by sequence model
